POG1 (SGD:S000001384)
Organism: Saccharomyces cerevisiae S288C
Type: Gene Ontology causal activity model

Annotated activities:
- POG1 has RNA polymerase II cis-regulatory region sequence-specific DNA binding; input IME1; part of sporulation resulting in formation of a cellular spore [PMID 22959267]
- POG1 acts in re-entry into mitotic cell cycle after pheromone arrest [PMID 9927449]
- POG1 acts in positive regulation of transcription by RNA polymerase II (part of sporulation resulting in formation of a cellular spore; input IME1) [PMID 22959267]
- POG1 acts in positive regulation of transcription by RNA polymerase II (input CLN1) [PMID 9927449]
- POG1 acts in positive regulation of transcription by RNA polymerase II (input CLN2) [PMID 9927449]
- POG1 acts in positive regulation of transcription by RNA polymerase II (part of re-entry into mitotic cell cycle after pheromone arrest) [PMID 9927449]
Other statements:
- POG1 (located in chromatin) [PMID 12464632]
- POG1 (located in nucleus) [PMID 11914276]